EC 1.14.19.4: acyl-lipid (11-3)-desaturase

Reaction catalysed:
- an (11Z,14Z)-icosadienoyl-containing glycerolipid + 2 Fe(II)-[cytochrome b5] + O2 + 2 H(+) = an (8Z,11Z,14Z)-icosatrienoyl-containing glycerolipid + 2 Fe(III)-[cytochrome b5] + 2 H2O
- an (11Z,14Z,17Z)-icosatrienoyl-containing glycerolipid + 2 Fe(II)-[cytochrome b5] + O2 + 2 H(+) = an (8Z,11Z,14Z,17Z)-eicosatetraenoyl-containing glycerolipid + 2 Fe(III)-[cytochrome b5] + 2 H2O
Other names: acyl-lipid 8-desaturase; Delta(8)-desaturase; SLD
Comments:
- The enzyme, characterized from the protist Euglena gracilis and the microalga Rebecca salina, introduces a cis double bond at the 8-position in 20-carbon fatty acids that are incorporated into a glycerolipid and have an existing Delta(11) desaturation.
- The enzyme is a front-end desaturase, introducing the new double bond between the pre-existing double bond and the carboxyl-end of the fatty acid.
- It contains a cytochrome b5 domain that acts as the direct electron donor to the active site of the desaturase, and does not require an external cytochrome.
- Involved in alternative pathways for the biosynthesis of the polyunsaturated fatty acids arachidonate and icosapentaenoate.
- Formerly EC 1.14.19.n1.
Class: Oxidoreductases (EC 1.-.-.-) > Acting on paired donors, with incorporation or reduction of molecular oxygen. The oxygen incorporated need not be derived from O2 (EC 1.14.-.-) > With oxidation of a pair of donors resulting in the reduction of molecular oxygen to two molecules of water (EC 1.14.19.-)
Rhea reactions: an (11Z,14Z)-icosadienoyl-containing glycerolipid + 2 Fe(II)-[cytochrome b5] + O2 + 2 H(+) = an (8Z,11Z,14Z)-icosatrienoyl-containing glycerolipid + 2 Fe(III)-[cytochrome b5] + 2 H2O (RHEA:46792); an (11Z,14Z,17Z)-icosatrienoyl-containing glycerolipid + 2 Fe(II)-[cytochrome b5] + O2 + 2 H(+) = an (8Z,11Z,14Z,17Z)-eicosatetraenoyl-containing glycerolipid + 2 Fe(III)-[cytochrome b5] + 2 H2O (RHEA:46796)
Cofactors recorded on its proteins: Fe cation (1)
Pathways recorded on its proteins:
- Lipid metabolism; fatty acid metabolism (1)

Swiss-Prot proteins (1 in 1 organisms):
- Euglena gracilis: efd1 (Q9SWQ9)
